Organism: Aspergillus terreus (strain NIH 2624 / FGSC A1156)

Sub-pathway: L-methionine from S-methyl-5-thio-alpha-D-ribose 1-phosphate
Step 1 of 6: Methylthioribose-1-phosphate isomerase, gene mri1, UniProt Q0CFY3, EC 5.3.1.23
  5-(methylsulfanyl)-alpha-D-ribose 1-phosphate = 5-(methylsulfanyl)-D-ribulose 1-phosphate [RHEA:19989]
  Location: Cytoplasm. Nucleus
  Evidence for the pathway: by sequence model
Step 2 of 6: Methylthioribulose-1-phosphate dehydratase, gene mde1, UniProt Q0CT19, EC 4.2.1.109
  5-(methylsulfanyl)-D-ribulose 1-phosphate = 5-methylsulfanyl-2,3-dioxopentyl phosphate + H2O [RHEA:15549]
  Cofactors: Zn(2+)
  Location: Cytoplasm
  Function: Catalyzes the dehydration of methylthioribulose-1-phosphate (MTRu-1-P) into 2,3-diketo-5-methylthiopentyl-1-phosphate (DK-MTP-1-P).
  Evidence for the pathway: by sequence model

Pathway: L-methionine biosynthesis via salvage pathway (amino-acid biosynthesis) in Aspergillus terreus (strain NIH 2624 / FGSC A1156).
